Mepyramine Drug Metabolism Action Pathway (PW145735)

Organism: Homo sapiens
Category: Drug Action

Compounds and other labels in the diagram:
Mepyramine